Ligand: gandotinib
Type: synthetic organic

Targets:
Janus kinase 2 [JAK2] (inhibitor, inhibition; pIC50 8.4; human; PMID 23584399)
Janus kinase 3 [JAK3] (inhibitor, inhibition; pIC50 7.3; human; PMID 23584399)